MNXR171577: reaction in the MetaNetX namespace

Reaction: a 5'-end phospho-ribonucleoside in mRNA (MNXM1091138) + (N(7)-methyl 5'-triphospho-guanosine)-adenosine (MNXM1135229) = a 5'-end (N(7)-methyl 5'-triphosphoguanosine)-adenosine-phospho-ribonucleoside in mRNA (MNXM1091139) + H2O (WATER)
Not balanced or not checked.
Compounds:
- a 5'-end phospho-ribonucleoside in mRNA (MNXM1091138; rheaG:15692)
- (N(7)-methyl 5'-triphospho-guanosine)-adenosine (MNXM1135229; chebi:144023), C21H27N10O17P3, charge -2, SMILES C[N+]1=CN([C@@H]2O[C@H](COP(=O)([O-])OP(=O)([O-])OP(=O)([O-])OC[C@H]3O[C@@H](N4C=NC5=C(N)N=CN=C54)[C@H](O)[C@@H]3O)[C@@H](O)[C@H]2O)C2=C1C(=O)NC(N)=N2
- a 5'-end (N(7)-methyl 5'-triphosphoguanosine)-adenosine-phospho-ribonucleoside in mRNA (MNXM1091139; rheaG:15693)
- H2O (WATER; mnx:WATER), H2O, charge 0, SMILES [H]O[H]

The same reaction in each source database:
- Rhea 60884: a 5'-end (N(7)-methyl 5'-triphosphoguanosine)-adenosine-phospho-ribonucleoside in mRNA + H2O = (N(7)-methyl 5'-triphospho-guanosine)-adenosine + a 5'-end phospho-ribonucleoside in mRNA + H(+)
